Quercetin Can Improve Spinal Cord Injury by Regulating the mTOR Signaling Pathway
Quercetin Can Improve Spinal Cord Injury by Regulating the mTOR Signaling Pathway. Xichen Wang, et al. Front Neurol. 2022;13:905640. PMC9163835, F4

Quercetin inhibits the phosphorylation of PI3K and Akt and mitigates the activation of mTOR. Quercetin activates the AMPK to inhibit mTOR activation and stimulate autophagy. Quercetin suppresses the MAPK activation to curtail the phosphorylations of p38, JNK, and ERK, thereby reducing mTOR activation, while also increasing the ratio of LC3-II and autophagosomes. It also restricts BDNF to inhibit JAK activity and STAT3 activation. The inhibition of the mTOR activity reduces the activations of STAT3 and IKKα/β to promote the TFEB expression. The phosphorylations of IκB and NF-κB complexes attenuate the nuclear translocation of p65 and downregulate the expressions of pro-inflammatory factors, such as TNF-α, IL-8, and IL-6. Quercetin downregulates Bax, caspase-9, and caspase-3 protein expressions, inhibits the phosphorylations of Akt, mTOR, P70S6K, and 4E-BP1, and increases Beclin1, Bcl-2, and LC3-II protein levels through the PI3K/Akt/mTOR signaling pathway.

Text mining of the figure suggests these Homo sapiens genes: JAK2, BCL2, HMGB1, TLR4, TFEB, BAX
Text mining of the figure suggests these Mus musculus genes: Jak2, Bcl2, Hmgb1, Tlr4, Tfeb, Bax
